A compound

## Properties
* Formula: C25H40
* Exact mass: 340.3130
* Mol weight: 340.58

## Reactions
* all-trans-Pentaprenyl diphosphate <=> this compound + Diphosphate (R11853, EC 4.2.3.188)

The compound described above: beta-Geranylfarnesene
KEGG compound C21716
Also called: (6E,10E,14E)-7,11,15,19-Tetramethyl-3-methyleneicosa-1,6,10,14,18-pentaene

## Cross-references
* PubChem: 350078293
